# References for The Thiol-activated Cholesterol-dependent Cytolysin (CDC) Family (TC 1.C.12)

Alouf, J.E. (2000). Cholesterol-binding cytolytic protein toxins. Int. J. Med. Microbiol. 290: 351-356.
Alves, S., J.M. Pereira, R.L. Mayer, A.D.A. Gonçalves, F. Impens, D. Cabanes, and S. Sousa. (2022). Cells Responding to Closely Related Cholesterol-Dependent Cytolysins Release Extracellular Vesicles with a Common Proteomic Content Including Membrane Repair Proteins. Toxins (Basel) 15:.
Anderson, R., J.G. Nel, and C. Feldman. (2018). Multifaceted Role of Pneumolysin in the Pathogenesis of Myocardial Injury in Community-Acquired Pneumonia. Int J Mol Sci 19:.
Ariyama, H. (2022). Visualizing the Domino-Like Prepore-to-Pore Transition of Streptolysin O by High-Speed AFM. J. Membr. Biol. [Epub: Ahead of Print]
Badgujar, D.C., A. Anil, A.E. Green, M.V. Surve, S. Madhavan, A. Beckett, I.A. Prior, B.K. Godsora, S.B. Patil, P.K. More, S.G. Sarkar, A. Mitchell, R. Banerjee, P.S. Phale, T.J. Mitchell, D.R. Neill, P. Bhaumik, and A. Banerjee. (2020). Structural insights into loss of function of a pore forming toxin and its role in pneumococcal adaptation to an intracellular lifestyle. PLoS Pathog 16: e1009016.
Balachandran, P., S.K. Hollingshead, J.C. Paton, and D.E. Briles. (2001). The autolytic enzyme LytA of Streptococcus pneumoniae is not responsible for releasing pneumolysin. J. Bacteriol. 183: 3108-3116.
Baruch, M., I. Belotserkovsky, B.B. Hertzog, M. Ravins, E. Dov, K.S. McIver, Y.S. Le Breton, Y. Zhou, C.Y. Chen, and E. Hanski. (2014). An extracellular bacterial pathogen modulates host metabolism to regulate its own sensing and proliferation. Cell 156: 97-108.
Billington, S.J., B.H. Jost, and J.G. Songer. (2000). Thiol-activated cytolysins: structure, function and role in pathogenesis. FEMS Microbiol. 182: 197-205.
Bonev, B.B., R.J.C. Gilbert, P.W. Andrew, O. Byron, and A. Watts. (2001). Strucural analysis of the protein/lipid complexes associated with pore formation by the bacterial toxin pneumolysin. J. Biol. Chem. 276: 5714-5719.
Boyd, C.M., E.S. Parsons, R.A. Smith, J.M. Seddon, O. Ces, and D. Bubeck. (2016). Disentangling the roles of cholesterol and CD59 in intermedilysin pore formation. Sci Rep 6: 38446.
Christie, M.P., B.A. Johnstone, R.K. Tweten, M.W. Parker, and C.J. Morton. (2018). Cholesterol-dependent cytolysins: from water-soluble state to membrane pore. Biophys Rev 10: 1337-1348.
Czajkowsky, D.M., E.M. Hotze, Z. Shao, and R.K. Tweten. (2004). Vertical collapse of a cytolysin prepore moves its transmembrane β-hairpins to the membrane. EMBO J. 23: 3206-3215.
Dancz, C.E., A. Haraga, D.A. Portnoy, and D.E. Higgins. (2002). Inducible control of virulence gene expression in Listeria monocytogenes: Temporal requirement of Listeriolysin O during intracellular infection. J. Bacteriol. 184: 5935-5945.
Dang, T.X., E.M. Hotze, I. Rouiller, R.K. Tweten, and E.M. Wilson-Kubalek. (2005). Prepore to pore transition of a cholesterol-dependent cytolysin visualized by electron microscopy. J Struct Biol 150: 100-108.
Decatur, A.L. and D.A. Portnoy. (2000). A PEST-like sequence in Listerolysin-O essential for Listeria monocytogenes pathogenicity. Science. 290: 992-995.
Domon, H., T. Maekawa, D. Yonezawa, K. Nagai, M. Oda, K. Yanagihara, and Y. Terao. (2018). Mechanism of Macrolide-Induced Inhibition of Pneumolysin Release Involves Impairment of Autolysin Release in Macrolide-Resistant Streptococcus pneumoniae. Antimicrob. Agents Chemother. 62:.
Drabavicius, G. and D. Daelemans. (2021). Intermedilysin cytolytic activity depends on heparan sulfates and membrane composition. PLoS Genet 17: e1009387.
El-Rachkidy, R.G., N.W. Davies, and P.W. Andrew. (2008). Pneumolysin generates multiple conductance pores in the membrane of nucleated cells. Biochem. Biophys. Res. Commun. 368: 786-792.
Faraj, B.H.A., L. Collard, R. Cliffe, L.A. Blount, R. Lonnen, R. Wallis, P.W. Andrew, and A.J. Hudson. (2020). Formation of pre-pore complexes of pneumolysin is accompanied by a decrease in short-range order of lipid molecules throughout vesicle bilayers. Sci Rep 10: 4585.
Farrand, A.J., S. LaChapelle, E.M. Hotze, A.E. Johnson, and R.K. Tweten. (2010). Only two amino acids are essential for cytolytic toxin recognition of cholesterol at the membrane surface. Proc. Natl. Acad. Sci. USA 107: 4341-4346.
Gauthier, A. and B.B. Finlay. (2001). Bacterial pathogenesis: the answer to virulence is in the pore. Curr. Biol. 11: R264-R267.
Gonzalez, M.R., M. Bischofberger, L. Pernot, F.G. van der Goot, and B. Frêche. (2008). Bacterial pore-forming toxins: the (w)hole story? Cell. Mol. Life Sci. 65: 493-507.
Heuck, A.P., C.G. Savva, A. Holzenburg, and A.E. Johnson. (2007). Conformational changes that effect oligomerization and initiate pore formation are triggered throughout perfringolysin O upon binding to cholesterol. J. Biol. Chem. 282: 22629-22637.
Hotze EM. and Tweten RK. (2012). Membrane assembly of the cholesterol-dependent cytolysin pore complex. Biochim Biophys Acta. 1818(4):1028-38.
Ilangumaran Ponmalar, I., K.G. Ayappa, and J.K. Basu. (2021). Bacterial protein listeriolysin O induces nonmonotonic dynamics because of lipid ejection and crowding. Biophys. J. 120: 3040-3049.
Jiao, F., Y. Ruan, and S. Scheuring. (2021). High-speed atomic force microscopy to study pore-forming proteins. Methods Enzymol 649: 189-217.
Johnson, B.B. and A.P. Heuck. (2014). Perfringolysin o structure and mechanism of pore formation as a paradigm for cholesterol-dependent cytolysins. Subcell Biochem 80: 63-81.
Kacprzyk-Stokowiec A., Kulma M., Traczyk G., Kwiatkowska K., Sobota A. and Dadlez M. (2014). Crucial role of perfringolysin O D1 domain in orchestrating structural transitions leading to membrane-perforating pores: a hydrogen-deuterium exchange study. J Biol Chem. 289(41):28738-52.
Kisovec, M., S. Rezelj, P. Knap, M.M. Cajnko, S. Caserman, A. Flašker, N. Žnidaršič, M. Repič, J. Mavri, Y. Ruan, S. Scheuring, M. Podobnik, and G. Anderluh. (2017). Engineering a pH responsive pore forming protein. Sci Rep 7: 42231.
Kulma, M., A. Kacprzyk-Stokowiec, G. Traczyk, K. Kwiatkowska, and M. Dadlez. (2019). Fine-tuning of the stability of β-strands by Y181 in perfringolysin O directs the prepore to pore transition. Biochim. Biophys. Acta. Biomembr 1861: 110-122.
LaChapelle, S., R.K. Tweten, and E.M. Hotze. (2009). Intermedilysin-receptor interactions during assembly of the pore complex: assembly intermediates increase host cell susceptibility to complement-mediated lysis. J. Biol. Chem. 284: 12719-12726.
Lacy, D.B. and R.C. Stevens. (1998). Unraveling the structures and modes of action of bacterial toxins. Curr. Opin. Struc. Biol. 8: 778-784.
LaGrow, A.L., P.S. Coburn, F.C. Miller, C. Land, S.M. Parkunan, B.T. Luk, W. Gao, L. Zhang, and M.C. Callegan. (2017). A Novel Biomimetic Nanosponge Protects the Retina from the Cytolysin. mSphere 2:.
Lin Q., Wang T., Li H. and London E. (2015). Decreasing Transmembrane Segment Length Greatly Decreases Perfringolysin O Pore Size. J Membr Biol. 248(3):517-27.
Lin, Q. and E. London. (2014). The influence of natural lipid asymmetry upon the conformation of a membrane-inserted protein (perfringolysin O). J. Biol. Chem. 289: 5467-5478.
Liu, N., X. Wang, Q. Shan, S. Li, Y. Li, B. Chu, J. Wang, and Y. Zhu. (2022). Single Point Mutation and Its Role in Specific Pathogenicity to Reveal the Mechanism of Related Protein Families. Microbiol Spectr 10: e0092322.
Malet, J.K., P. Cossart, and D. Ribet. (2016). Alteration of epithelial cell lysosomal integrity induced by bacterial cholesterol-dependent cytolysins. Cell Microbiol. [Epub: Ahead of Print]
Meehl, M.A. and M.G. Caparon. (2004). Specificity of streptolysin O in cytolysin-mediated translocation. Mol. Microbiol. 52: 1665-1676.
Mulvihill E., van Pee K., Mari SA., Muller DJ. and Yildiz O. (2015). Directly Observing the Lipid-Dependent Self-Assembly and Pore-Forming Mechanism of the Cytolytic Toxin Listeriolysin O. Nano Lett. 15(10):6965-73.
Parveen, S., C.V. Bhat, A.C. Sagilkumar, S. Aziz, J. Arya, A. Dutta, S. Dutta, S. Show, K. Sharma, S. Rakshit, J.B. Johnson, U. Nongthomba, A. Banerjee, and K. Subramanian. (2024). Bacterial pore-forming toxin pneumolysin drives pathogenicity through host extracellular vesicles released during infection. iScience 27: 110589.
Pereira, J.M., S. Xu, J.M. Leong, and S. Sousa. (2022). The Yin and Yang of Pneumolysin During Pneumococcal Infection. Front Immunol 13: 878244.
Pleckaityte, M. (2019). Cholesterol-Dependent Cytolysins Produced by Vaginal Bacteria: Certainties and Controversies. Front Cell Infect Microbiol 9: 452.
Podobnik, M., M. Marchioretto, M. Zanetti, A. Bavdek, M. Kisovec, M.M. Cajnko, L. Lunelli, M. Dalla Serra, and G. Anderluh. (2015). Plasticity of Lysteriolysin O Pores and its Regulation by pH and Unique Histidine. Sci Rep 5: 9623.
Price, K.E. and A. Camilli. (2009). Pneumolysin localizes to the cell wall of Streptococcus pneumoniae. J. Bacteriol. 191: 2163-2168.
Radtke, A.L., K.L. Anderson, M.J. Davis, M.J. DiMagno, J.A. Swanson, and M.X. O'Riordan. (2011). Listeria monocytogenes exploits cystic fibrosis transmembrane conductance regulator (CFTR) to escape the phagosome. Proc. Natl. Acad. Sci. USA 108: 1633-1638.
Ragaliauskas, T., M. Plečkaitytė, M. Jankunec, L. Labanauskas, L. Baranauskiene, and G. Valincius. (2019). Inerolysin and vaginolysin, the cytolysins implicated in vaginal dysbiosis, differently impair molecular integrity of phospholipid membranes. Sci Rep 9: 10606.
Ramachandran, R., R.K. Tweten, and A.E. Johnson. (2005). The domains of a cholesterol-dependent cytolysin undergo a major FRET-detected rearrangement during pore formation. Proc. Natl. Acad. Sci. USA 102: 7139-7144.
Ramarao, N. and V. Sanchis. (2013). The pore-forming haemolysins of bacillus cereus: a review. Toxins (Basel) 5: 1119-1139.
Reboul, C.F., J.C. Whisstock, and M.A. Dunstone. (2014). A new model for pore formation by cholesterol-dependent cytolysins. PLoS Comput Biol 10: e1003791.
Rossjohn, J., S.C. Feil, W.J. McKinstry, R.K. Tweten, and M.W. Parker. (1997). Structure of a cholesterol-binding, thiol-activated cytolysin and a model of its membrane form. Cell 89: 685-692.
Rzewuska, M., E. Kwiecień, D. Chrobak-Chmiel, M. Kizerwetter-Świda, I. Stefańska, and M. Gieryńska. (2019). Pathogenicity and Virulence of : A Review. Int J Mol Sci 20:.
Šakanović, A., N. Kranjc, N. Omersa, S. Aden, A. Kežar, M. Kisovec, A.B. Zavec, S. Caserman, R.J.C. Gilbert, M. Podobnik, A. Crnković, and G. Anderluh. (2024). In vitro evolution driven by epistasis reveals alternative cholesterol-specific binding motifs of perfringolysin O. J. Biol. Chem. 300: 107664.
Sannigrahi, A., V.H. Rai, M.V. Chalil, D. Chakraborty, S.K. Meher, and R. Roy. (2022). A Versatile Suspended Lipid Membrane System for Probing Membrane Remodeling and Disruption. Membranes (Basel) 12:.
Sarangi, N.K., I.I. P, K.G. Ayappa, S.S. Visweswariah, and J.K. Basu. (2016). Super-resolution Stimulated Emission Depletion-Fluorescence Correlation Spectroscopy Reveals Nanoscale Membrane Reorganization Induced by Pore-Forming Proteins. Langmuir 32: 9649-9657.
Savinov, S.N. and A.P. Heuck. (2017). Interaction of Cholesterol with Perfringolysin O: What Have We Learned from Functional Analysis? Toxins (Basel) 9:.
Schuerch, D.W., E.M. Wilson-Kubalek, and R.K. Tweten. (2005). Molecular basis of listeriolysin O pH dependence. Proc. Natl. Acad. Sci. USA 102: 12537-12542.
Shatursky, O., A.P. Heuck, L.A. Shepard, J. Rossjohn, M.W. Parker, A.E. Johnson, and R.K. Tweten. (1999). The mechanism of membrane insertion for a cholesterol-dependent cytolysin: A novel paradigm for pore-forming toxins. Cell 99: 293-299.
Shen, X., X. Niu, G. Li, X. Deng, and J. Wang. (2018). Amentoflavone Ameliorates Streptococcus suis-Induced Infection and. Appl. Environ. Microbiol. 84:.
Skariyachan, S., N. Prakash, and N. Bharadwaj. (2012). In silico exploration of novel phytoligands against probable drug target of Clostridium tetani. Interdiscip Sci 4: 273-281.
Song, M., L. Li, M. Li, Y. Cha, X. Deng, and J. Wang. (2016). Apigenin protects mice from pneumococcal pneumonia by inhibiting the cytolytic activity of pneumolysin. Fitoterapia 115: 31-36.
Tenenbaum, T., M. Seitz, H. Schroten, and C. Schwerk. (2016). Biological activities of suilysin: role in Streptococcus suis pathogenesis. Future Microbiol 11: 941-954.
Tilley, S.J. and H.R. Saibil. (2006). The mechanism of pore formation by bacterial toxins. Curr. Opin. Struct. Biol. 16: 230-236.
Tilley, S.J., E.V. Orlova, R.J. Gilbert, P.W. Andrew, and H.R. Saibil. (2005). Structural basis of pore formation by the bacterial toxin pneumolysin. Cell 121: 247-256.
van Pee, K., E. Mulvihill, D.J. Müller, and &.#.2.1.4.;. Yildiz. (2016). Unraveling the Pore-Forming Steps of Pneumolysin from Streptococcus pneumoniae. Nano Lett. [Epub: Ahead of Print]
Viala, J.P., S.N. Mochegova, N. Meyer-Morse, and D.A. Portnoy. (2008). A bacterial pore-forming toxin forms aggregates in cells that resemble those associated with neurodegenerative diseases. Cell Microbiol 10(4): 985-993.
Vögele, M., R.M. Bhaskara, E. Mulvihill, K. van Pee, &.#.2.1.4.;. Yildiz, W. Kühlbrandt, D.J. Müller, and G. Hummer. (2019). Membrane perforation by the pore-forming toxin pneumolysin. Proc. Natl. Acad. Sci. USA. [Epub: Ahead of Print]
Walev, I., S.C. Bhakdi, F. Hofmann, N. Djonder, A. Valeva, K. Aktories, and S. Bhakdi. (2001). Delivery of proteins into living cells by reversible membrane permeabilization with streptolysin-O. Proc. Natl. Acad. Sci. USA 98: 3185-3190.
Wu, M., L. Holgado, R.M. Harrower, and A.C. Brown. (2024). Evaluation of the efficiency of various methods to load fluoroquinolones into outer membrane vesicles as a novel antibiotic delivery platform. Biochem Eng J 210:.
Zafar, M.A., Y. Wang, S. Hamaguchi, and J.N. Weiser. (2017). Host-to-Host Transmission of Streptococcus pneumoniae Is Driven by Its Inflammatory Toxin, Pneumolysin. Cell Host Microbe 21: 73-83.